Beta-glucuronide glucuronohydrolase glucuronidase (Klotho, kl, UniProt F1RC43)

Organism: not recorded

Reactions catalysed
Water + Glycochenodeoxycholic acid 3-glucuronide => D-Glucuronic acid + Alcohol